EC 1.13.11.11: tryptophan 2,3-dioxygenase

Reaction catalysed:
- L-tryptophan + O2 = N-formyl-L-kynurenine
Other names: indolamine 2,3-dioxygenase; indoleamine 2,3-dioxygenase; L-tryptophan 2,3-dioxygenase; L-tryptophan pyrrolase; tryptamin 2,3-dioxygenase; tryptamine 2,3-dioxygenase; tryptophanase; tryptophan oxygenase; tryptophan peroxidase; tryptophan pyrrolase
Comments:
- Catalyzes, together with EC 1.13.11.52, the first and rate-limiting step in the kynurenine pathway, the major pathway of tryptophan metabolism.
- Specific for tryptophan as substrate, but is far more active with L-tryptophan than with D-tryptophan.
- Formerly EC 1.11.1.4 and EC 1.13.1.12.
Class: Oxidoreductases (EC 1.-.-.-) > Acting on single donors with incorporation of molecular oxygen (oxygenases). The oxygen incorporated need not be derived from O2 (EC 1.13.-.-) > With incorporation of two atoms of oxygen (EC 1.13.11.-)
Rhea reactions: L-tryptophan + O2 = N-formyl-L-kynurenine (RHEA:24536)
Cofactors recorded on its proteins: heme (96)
Pathways recorded on its proteins:
- Amino-acid degradation; L-tryptophan degradation via kynurenine pathway; L-kynurenine from L-tryptophan (96)
- Pigment biosynthesis; ommochrome biosynthesis (16)
- Siderophore biosynthesis; quinolobactin biosynthesis (1)

Swiss-Prot proteins (96 in 94 organisms):
- Aedes aegypti (Yellowfever mosquito) (Culex aegypti): AAEL000428 (Q17P71)
- Alteromonas mediterranea (strain DSM 17117 / CIP 110805 / LMG 28347 / Deep ecotype): kynA (B4RUH2)
- Anaeromyxobacter dehalogenans (strain 2CP-C): kynA (Q2IEC3)
- Anaeromyxobacter sp. (strain K): kynA (B4UMQ6)
- Anopheles gambiae (African malaria mosquito): AGAP002721 (O77457)
- Arthrobacter sp. (strain FB24): kynA (A0JUV5)
- Bacillus anthracis: kynA (Q81PQ0)
- Bacillus cereus (strain ATCC 10987 / NRS 248): kynA (Q736W5)
- Bacillus cereus (strain ZK / E33L): kynA (Q63AJ2)
- Bacillus mycoides (strain KBAB4) (Bacillus weihenstephanensis): kynA (A9VHP7)
- Bacillus thuringiensis (strain Al Hakam): kynA (A0REX0)
- Bacillus thuringiensis subsp. konkukian (strain 97-27): kynA (Q6HHX9)
- Bdellovibrio bacteriovorus (strain ATCC 15356 / DSM 50701 / NCIMB 9529 / HD100): kynA (Q6MM37)
- Bordetella bronchiseptica (strain ATCC BAA-588 / NCTC 13252 / RB50) (Alcaligenes bronchisepticus): kynA (Q7WHE8)
- Bordetella parapertussis (strain 12822 / ATCC BAA-587 / NCTC 13253): kynA (Q7W9B7)
- Bordetella pertussis (strain Tohama I / ATCC BAA-589 / NCTC 13251): kynA (Q7VYS6)
- Bos taurus (Bovine): TDO2 (Q2KIQ5)
- Bradyrhizobium diazoefficiens (strain JCM 10833 / BCRC 13528 / IAM 13628 / NBRC 14792 / USDA 110): kynA (Q89MN4)
- Bradyrhizobium sp. (strain BTAi1 / ATCC BAA-1182): kynA (A5EQH6)
- Bradyrhizobium sp. (strain ORS 278): kynA (A4YND6)
- Burkholderia ambifaria (strain ATCC BAA-244 / DSM 16087 / CCUG 44356 / LMG 19182 / AMMD) (Burkholderia cepacia (strain AMMD)): kynA (Q0BCE0)
- Burkholderia ambifaria (strain MC40-6): kynA (B1YVH2)
- Burkholderia cenocepacia (strain ATCC BAA-245 / DSM 16553 / LMG 16656 / NCTC 13227 / J2315 / CF5610) (Burkholderia cepacia (strain J2315)): kynA (B4E9J1)
- Burkholderia cenocepacia (strain HI2424): kynA (A0KA02)
- Burkholderia lata (strain ATCC 17760 / DSM 23089 / LMG 22485 / NCIMB 9086 / R18194 / 383): kynA (Q39DG2)
- Burkholderia mallei (strain ATCC 23344): kynA (Q62M99)
- Burkholderia mallei (strain NCTC 10229): kynA (A2S924)
- Burkholderia mallei (strain NCTC 10247): kynA (A3MHE1)
- Burkholderia mallei (strain SAVP1): kynA (A1V193)
- Burkholderia multivorans (strain ATCC 17616 / 249): kynA (A9AGH1)
- Burkholderia orbicola (strain AU 1054): kynA (Q1BU34)
- Burkholderia orbicola (strain MC0-3): kynA (B1JXI9)
- Burkholderia pseudomallei (strain 1106a): kynA (A3NS55)
- Burkholderia pseudomallei (strain 1710b): kynA (Q3JVD8)
- Burkholderia pseudomallei (strain 668): kynA (A3N6H2)
- Burkholderia pseudomallei (strain K96243): kynA (Q63WP5)
- Caenorhabditis briggsae: tdo-2 (A8X7X9)
- Caenorhabditis elegans: tdo-2 (Q09474)
- Caulobacter vibrioides (strain ATCC 19089 / CIP 103742 / CB 15) (Caulobacter crescentus): kynA (Q9A4E8)
- Cupriavidus metallidurans (strain ATCC 43123 / DSM 2839 / NBRC 102507 / CH34) (Ralstonia metallidurans): kynA (Q1LK00)
- Cupriavidus necator (strain ATCC 17699 / DSM 428 / KCTC 22496 / NCIMB 10442 / H16 / Stanier 337) (Ralstonia eutropha): kynA (Q0K7X7)
- Danio rerio (Zebrafish) (Brachydanio rerio): tdo2a (A7MBU6), tdo2b (Q7SY53)
- Dictyostelium discoideum (Social amoeba): tdo (Q55DB4)
- Drosophila ananassae (Fruit fly): v (B3MQP7)
- Drosophila erecta (Fruit fly): v (B3NVC6)
- Drosophila grimshawi (Hawaiian fruit fly) (Idiomyia grimshawi): v (B4JKK1)
- Drosophila melanogaster (Fruit fly): v (P20351)
- Drosophila mojavensis (Fruit fly): v (B4L629)
- Drosophila persimilis (Fruit fly): v (B4H4U3)
- Drosophila pseudoobscura pseudoobscura (Fruit fly): v (Q29I03)
- Drosophila sechellia (Fruit fly): v (B4IDV8)
- Drosophila simulans (Fruit fly): v (Q24630)
- Drosophila virilis (Fruit fly): v (B4M818)
- Drosophila willistoni (Fruit fly): v (B4MSH7)
- Drosophila yakuba (Fruit fly): v (B4PYW0)
- Erythrobacter litoralis (strain HTCC2594): kynA (Q2N5X1)
- Exiguobacterium artemiae (strain DSM 17290 / CCUG 55495 / CIP 109462 / JCM 13490 / 255-15) (Exiguobacterium sibiricum): kynA (B1YHD4)
- Geobacillus thermodenitrificans (strain NG80-2): kynA (A4IT59)
- Herpetosiphon aurantiacus (strain ATCC 23779 / DSM 785 / 114-95): kynA (A9B4J6)
- Homo sapiens (Human): TDO2 (P48775)
- Kineococcus radiotolerans (strain ATCC BAA-149 / DSM 14245 / SRS30216): kynA (A6W961)
- Mayetiola destructor (Hessian fly): Q2LD53
- Mus musculus (Mouse): Tdo2 (P48776)
- Myxococcus xanthus (strain DK1622): kynA (Q1CVR6)
- Nocardioides sp. (strain ATCC BAA-499 / JS614): kynA (A1SG03)
- Paraburkholderia phytofirmans (strain DSM 17436 / LMG 22146 / PsJN) (Burkholderia phytofirmans): kynA (B2SY86)
- Polaromonas naphthalenivorans (strain CJ2): kynA (A1VRP1)
- Polaromonas sp. (strain JS666 / ATCC BAA-500): kynA (Q126P7)
- Pseudomonas aeruginosa (strain ATCC 15692 / DSM 22644 / CIP 104116 / JCM 14847 / LMG 12228 / 1C / PRS 101 / PAO1): kynA (Q9I0Q7)
- Pseudomonas aeruginosa (strain UCBPP-PA14): kynA (Q02N70)
- Pseudomonas fluorescens: kynA (Q84HF6)
- Pseudomonas fluorescens (strain ATCC BAA-477 / NRRL B-23932 / Pf-5): kynA (Q4KIP3)
- Ralstonia nicotianae (strain ATCC BAA-1114 / GMI1000) (Ralstonia solanacearum): kynA1 (Q8Y1D2), kynA2 (Q8XRY7)
- Ralstonia pickettii (strain 12J): kynA (B2U7J7)
- Rattus norvegicus (Rat): Tdo2 (P21643)
- Rhodococcus jostii (strain RHA1): kynA (Q0SFS2)
- Ruegeria pomeroyi (strain ATCC 700808 / DSM 15171 / DSS-3) (Silicibacter pomeroyi): kynA (Q5LKH2)
- Ruegeria sp. (strain TM1040) (Silicibacter sp.): kynA (Q1GEF8)
- Saccharopolyspora erythraea (strain ATCC 11635 / DSM 40517 / JCM 4748 / NBRC 13426 / NCIMB 8594 / NRRL 2338): kynA (A4FH01)
- Serratia proteamaculans (strain 568): kynA (A8GG83)
- Shewanella woodyi (strain ATCC 51908 / MS32): kynA (B1KJM2)
- Sorangium cellulosum (strain So ce56) (Polyangium cellulosum (strain So ce56)): kynA (A9FU01)
- Stenotrophomonas maltophilia (strain K279a): kynA (B2FKN7)
- Tribolium castaneum (Red flour beetle): Q95NN1
- Xanthomonas campestris pv. campestris (strain 8004): kynA (Q4UZJ5)
- Xanthomonas campestris pv. campestris (strain ATCC 33913 / DSM 3586 / NCPPB 528 / LMG 568 / P 25): kynA (Q8PDA8)
- Xanthomonas campestris pv. campestris (strain B100): kynA (B0RMW5)
- Xanthomonas citri pv. citri (strain 306): kynA (Q8PQ80)
- Xanthomonas euvesicatoria pv. vesicatoria (strain 85-10) (Xanthomonas campestris pv. vesicatoria): kynA (Q3BYF4)
- Xanthomonas oryzae pv. oryzae (strain KACC10331 / KXO85): kynA (Q5GVE4)
- Xanthomonas oryzae pv. oryzae (strain MAFF 311018): kynA (Q2NYM2)
- Xanthomonas oryzae pv. oryzae (strain PXO99A): kynA (B2SM13)
- Xenopus laevis (African clawed frog): tdo2 (Q5U4U6)
- Xenopus tropicalis (Western clawed frog) (Silurana tropicalis): tdo2 (Q5EBG2)
